LPAR6 (Homo sapiens): relations recorded in Comparative Toxicogenomics Database
This database curates links between chemicals and genes. Its gene-to-gene pairs are inferred by rule, often only because both genes are linked to the same chemical, so the cited papers may not show a direct effect.

LPAR6 has its expression controlled by NOG [PMID 27188386].
LPAR6 has its state changed by ENPP2 [PMID 18297070].
LPAR6 is affected by 2,3,7,8-tetrachlorodibenzodioxine [PMID 20106945, 21632981]; 3,3',5,5'-tetrabromobisphenol A [PMID 33476716]; 5-fluorouracil [PMID 17039268]; Arsenic [PMID 25304211]; Copper [PMID 20971185]; Delta(9)-tetrahydrocannabinol [PMID 32103029]; aflatoxin B1 [PMID 20106945, 27153756]; all-trans-retinoic acid [PMID 21934132, 33167477]; azathioprine [PMID 22623647]; belinostat [PMID 26272509]; benzo[a]pyrene [PMID 19770486, 20064835, 20106945, 21632981, 21715664, 26238291 and 2 more]; beta-naphthoflavone [PMID 32858204]; bisphenol A [PMID 25181051, 25594700, 30903817, 33476716]; bisphenol F [PMID 33476716]; cadmium atom [PMID 24376830]; calcitriol [PMID 16002434]; carbamazepine [PMID 25979313]; cisplatin [PMID 27392435]; cyclosporin A [PMID 20106945, 25562108]; dicrotophos [PMID 28302478]; diuron [PMID 35967413]; dorsomorphin [PMID 27188386]; doxorubicin [PMID 29803840]; endosulfan [PMID 28108160, 29391264]; gemcitabine [PMID 17039268].
LPAR6 is affected by lysophosphatidic acid; mercury dibromide [PMID 26272509]; methylisothiazolinone [PMID 31629900]; methylmercury chloride [PMID 28001369]; nickel atom [PMID 23195993]; nickel sulfate [PMID 16780908]; ozone [PMID 23033980, 35430440]; panobinostat [PMID 26272509, 27188386]; paracetamol [PMID 29067470, 33387578]; phenylmercury acetate [PMID 26272509, 27188386]; potassium chromate [PMID 22714537]; quercetin [PMID 21632981]; quercitrin [PMID 25193878]; resorcinol [PMID 22623647]; silicon dioxide [PMID 25895662]; testosterone enanthate [PMID 17440010]; trichostatin A [PMID 24935251, 26272509, 27188386]; urethane [PMID 28818685]; valproic acid [PMID 23179753, 24383497, 24935251, 25979313, 26272509, 27188386 and 1 more]; vorinostat [PMID 26272509, 27188386]; zoledronic acid [PMID 24714768].